One subsystem of Published model iRS1597, a genome-scale metabolic model of Arabidopsis thaliana: 5 reactions and 17 genes.
The model file names no subsystems; reactions are grouped by the subsystem or pathway that their identifiers have in BiGG, VMH, KEGG or MetaCyc, so a group may be only a fragment of its pathway.

1. pseudotropine:NADP+ 3-oxidoreductase
   NADPH + H+ + Tropinone → NADP+ + Tropine  (cytoplasm)
   Genes: (AT1G07450 and AT2G29150 and AT2G29260 and AT2G29290 and AT2G29300 and AT2G29310 and AT2G29320 and AT2G29360 and AT2G29370 and AT2G30670 and AT5G06060) or TRI [AT2G29330] or AT2G29340

2. acetyl-CoA:tropine O-acetyltransferase
   Acetyl-CoA + Tropine → CoA + Acetyltropine  (cytoplasm)
   Genes: CTF7 [AT4G31400]

3. primary-amine oxidase
   Oxygen + N-Methylputrescine → NH3 + H2O2 + 1-Methylpyrrolinium  (cytoplasm)
   Genes: (AT2G42490 and AT3G43670) or AO1 [AT4G14940]

4. acetyl-CoA:pseudotropine O-acetyltransferase
   Acetyl-CoA + Pseudotropine → CoA + Acetylpseudotropine  (cytoplasm)
   Genes: CTF7 [AT4G31400]

5. primary-amine oxidase
   H2O + Oxygen + Cadaverine → NH3 + H2O2 + 5-Aminopentanal  (cytoplasm)
   Genes: (AT2G42490 and AT3G43670) or AO1 [AT4G14940]

Genes: AT1G07450, AT2G29150, AT2G29260, AT2G29290, AT2G29300, AT2G29310, AT2G29320, AT2G29360, AT2G29370, AT2G30670, AT5G06060, TRI, AT2G29340, AT2G42490, AT3G43670, AO1, CTF7

Subsystem: Tropane, piperidine and pyridine alkaloid biosynthesis